Aff1 (MGI:MGI:1100819)
GO-CAM causal activity model. Organism: Mus musculus.

Annotated activities:
- Aff1 has DNA-binding transcription factor activity [PMID 11923441]
- Aff1 acts causally upstream of or within positive regulation of DNA-templated transcription [PMID 9365243]
- Aff1 acts causally upstream of or within DNA-templated transcription [PMID 11923441]
Other statements:
- Aff1 (located in nucleus) [PMID 9365243]